Schematic overview for the roles of miR-24, miR-23a and miR-145 in TGFB signaling in AKI
A circulating miRNA signature for early diagnosis of acute kidney injury following acute myocardial infarction. Pei-Chun Fan, et al. J Transl Med. 2019;17:139. PMC6492315, Fig. 4

Schematic overview for the roles of miR-24, miR-23a and miR-145 in TGF-β signaling in AKI. The proteolytic activity of Furin is required for the maturation of TGF-β. After binding with mature TGF-β, TGFβR2 phosphorylates TGFβR1 and induces canonical SMAD2/3 signaling. Phosphorylated SMAD2/3 interacts with SMAD4, and this complex translocates into the nucleus and associates with transcription factors (FOXO3 and SP1) to regulate target gene expression. The pro-apoptotic factors, Bim and Bax, are induced by TGF-β-SMADs signaling to cooperatively trigger the release of Cyt C from mitochondria. Cyt C, Pro-Casp9 and Apaf1 form the apoptosome, which can initiate intrinsic apoptosis through the caspase 9-mediated cleavage of caspase 3/7. FasL is transactivated by the canonical TGF-β pathway, binds to Fas receptor, and enhances extrinsic apoptosis by autolysis of Pro-Casp8. Activated caspase 8 also converts caspase 3/7 into active enzymes and induces cell death. SMAD2/3 transactivates pro-fibrotic genes that are directly involved in extracellular matrix deposition. PAI1 is also activated via the TGF-β-SMADs pathway; activated PAI1 reduces the production of plasmin and protects fibrin from degradation, thereby promoting tissue fibrosis. The experimentally confirmed targets of miR-24, miR-23a and miR-145 are marked. AKI acute kidney injury, Apaf1 apoptotic protease activating factor 1, Cyt C cytochrome C, FasL Fas ligand, FOXO3 forkhead box O3, PAI1 plasminogen activator inhibitor-1, Pro-Casp8 pro-caspase 8, Pro-Casp9 pro-caspase 9, TGF-β transforming growth factor beta, TGFBR1 transforming growth factor, beta receptor I, TGFBR2 transforming growth factor, beta receptor II, SP1 specificity protein 1

Text mining of the figure suggests these Homo sapiens genes: APAF1, TGFBR1, TGFBR2, CASP8, SMAD2, CASP7, CASP3, SMAD3, SMAD4, PLG, SP1, FOXO3
